Transport of connexins along the secretory pathway

Organism: Homo sapiens
Source: Reactome R-HSA-190827

Connexins follow the classical secretory transport route from the ER to the plasma membrane: ER -> ERGIC -> Golgi -> TGN (Trans Golgi Network) -> PM (Plasma Membrane). All connexins assemble or oligomerize into hexameric connexons. The site of assembly varies and depends on Cx isoform, or cell type (see Koval et al., 2006).
Oligomerization of connexins has been observed during ER membrane insertion (Cx32), just after exit from the ER, in the ER-Golgi-intermediate compartment (Cx26) and inside the Trans-Golgi Network (Cx43) (Falk et al. 1997; Ahmad et al. 1999; Musil and Goodenough 1993; Diez et al. 1999).
Evidence (PubMed): 9184217, 7691412, 10231375, 16490353, 10191254

Parent pathway: Gap junction assembly

Steps (the source gives no order):

1. Transport of connexins to the Trans-Golgi Network (TGN)
Reaction: GJA1 [endoplasmic reticulum membrane] => GJA1 [Golgi membrane]
Transport of connexins along the secretory pathway (including transit from the Golgi to the TGN where Cx43 is predicted to oligomerize) occurs in vesicular transport containers.
Follows, from another pathway: Synthesis of Cx43 (in Gap junction assembly)
Leads on, in another pathway, to: Connexin oligomerization in Trans-Golgi Network (TGN) (in Oligomerization of connexins into connexons)

2. Transport of connexins to the ER-Golgi intermediate compartment
Reaction: Cx26/Cx32 [endoplasmic reticulum membrane] => Cx26/Cx32 [endoplasmic reticulum-Golgi intermediate compartment]
Transport of connexins along the secretory pathway (including transit from the ER to the ERGIC where Cx32 is predicted to oligomerize) occurs in vesicular transport containers.
Where:
  Cx26/Cx32 = any of GJB2, GJB1
Follows, from another pathway: Synthesis of Cx26 (in Gap junction assembly); Synthesis of GJB1 (Cx32) (in Gap junction assembly)
Leads on, in another pathway, to: Connexin oligomerization in ER-Golgi-Intermediate Compartment (in Oligomerization of connexins into connexons)

Members (3): GJA1, GJB1, GJB2